Pathway: urate degradation
Organism: Aotus trivirgatus (Three-striped night monkey) (Douroucouli)

Class: Purine metabolism

Sub-pathway: (S)-allantoin from urate
Step 1 of 3: Uricase, gene UOX, UniProt Q8MKJ2, EC 1.7.3.3
  urate + O2 + H2O = 5-hydroxyisourate + H2O2 [RHEA:21368]
  Location: Peroxisome
  Function: Catalyzes the oxidation of uric acid to 5-hydroxyisourate, which is further processed to form (S)-allantoin.
